hsa-miR-181a-5p
Type: microRNA
Organism: Homo sapiens
Identifier: URS00003DA300_9606

Curated causal relations that act on it:
Hypoxia (stimulus) up-regulates hsa-miR-181a-5p (microRNA) by post transcriptional regulation (indirect).
  Evidence (PMID 26013170; Homo sapiens, chondrosarcoma cell): We have identified miR-181a as a potential oncomiR that is upregulated by hypoxia in chondrosarcoma.